Xenobiotic (cpd28351) in ModelSEED biochemistry

Synonyms: a xenobiotic

MetaCyc Xenobiotic

Formed in:
- H2O [inside] + ATP [inside] + Xenobiotic [inside] => ADP [inside] + Phosphate [inside] + H+ [inside] + Xenobiotic [outside] (rxn18697, EC 3.6.3.44)
- H+ [outside] + Xenobiotic [inside] <=> H+ [inside] + Xenobiotic [outside] (rxn58378)